Decrease, circulating testosterone levels leads to Impaired, Spermatogenesis
Key event relationship 3620, AOP-Wiki
Upstream event: Decrease, circulating testosterone levels
Downstream event: Impaired, Spermatogenesis

Part of:
- Emerging OPFRS reproductive outcome pathway (AOP 595)